L-lysine degradation via saccharopine pathway in Azotobacter vinelandii

Class: Amino-acid degradation

Sub-pathway: glutaryl-CoA from L-lysine
Step 6 of 6: Dihydrolipoyllysine-residue succinyltransferase component of 2-oxoglutarate dehydrogenase complex, gene sucB, UniProt P20708, EC 2.3.1.61
  N(6)-[(R)-dihydrolipoyl]-L-lysyl-[protein] + succinyl-CoA = N(6)-[(R)-S(8)-succinyldihydrolipoyl]-L-lysyl-[protein] + CoA [RHEA:15213]
  Cofactors: (R)-lipoate
  Function: E2 component of the 2-oxoglutarate dehydrogenase (OGDH) complex which catalyzes the second step in the conversion of 2-oxoglutarate to succinyl-CoA and CO(2).
